# Phosphatidylethanolamine Biosynthesis PE(11D3/11M3) (SMP0030327, PW031209)

Organism: Homo sapiens
Category: Metabolite Pathway / Metabolic

## Steps
1. Ethanolamine + Adenosine triphosphate => Adenosine diphosphate + Hydrogen Ion + O-Phosphoethanolamine; catalysed by Choline kinase alpha (CHKA); EC 2.7.1.82
2. Cytidine triphosphate + O-Phosphoethanolamine => CDP-Ethanolamine + Pyrophosphate; catalysed by Ethanolamine-phosphate cytidylyltransferase (PCYT2); EC 2.7.7.14
3. CDP-Ethanolamine + DG(11D3/11M3/0:0) => Cytidine monophosphate + PE(11D3/11M3); catalysed by Choline/ethanolaminephosphotransferase 1 (CEPT1)
4. PC(11D3/11M3) + L-Serine => PS(11D3/11M3) + Choline; catalysed by Phosphatidylserine synthase 1 (PTDSS1); EC 2.7.8.-
5. PS(11D3/11M3) => Carbon dioxide + PE(11D3/11M3); catalysed by Phosphatidylserine decarboxylase proenzyme (PISD)

## Linked pathways
Phosphatidylcholine Biosynthesis via PC(11D3/11M3)

## Proteins
Phosphatidylserine synthase 1 (PTDSS1, P48651); Phosphatidylserine decarboxylase proenzyme (PISD, Q9UG56); Ethanolamine-phosphate cytidylyltransferase (PCYT2, Q99447); Choline/ethanolaminephosphotransferase 1 (CEPT1, Q9Y6K0); Choline kinase alpha (CHKA, P35790)

## Metabolites
Adenosine diphosphate; Adenosine triphosphate; CDP-Ethanolamine; Carbon dioxide; Choline; Cytidine monophosphate; Cytidine triphosphate; DG(11D3/11M3/0:0); Ethanolamine; Hydrogen Ion; L-Serine; O-Phosphoethanolamine; PC(11D3/11M3); PE(11D3/11M3); PS(11D3/11M3); Pyrophosphate

## Summary
Phosphatidylethanolamines (PE) are a class of phospholipids that incorporate a phosphoric acid headgroup into a diacylglycerol backbone. They are the second most abundant phospholipid in eukaryotic cell membranes, and contrary to phosphatidylcholine, it is concentrated with phosphatidylserine in the cell membrane's inner leaflet. In Homo sapiens, there exist two phosphatidylethanolamine biosynthesis pathways. In the visualization, all enzymes that are dark green in colour are membrane-localized. The first pathway synthesizes phosphatidylethanolamine from ethanolamine via the Kennedy pathway. First, the cytosol-localized enzyme choline/ethanolamine kinase catalyzes the conversion of choline into phosphocholine. Second, choline-phosphate cytidylyltransferase, localized to the endoplasmic reticulum membrane, catalyzes the conversion of phosphocholine to CDP-choline. Last, choline/ethanolaminephosphotransferase catalyzes phosphatidylcholine biosynthesis from CDP-choline. It requires either magnesium or manganese ions as cofactors. Phosphatidylethanolamine is also synthesized from phosphatidylserine at the mitochondrial inner membrane by phosphatidylserine decarboxylase. Phosphatidylserine, itself, is synthesized using a base-exchange reaction with phosphatidylcholine. This reaction is catalyzed by phosphatidylserine synthase which is located in the endoplasmic reticulum membrane.

## References
PMID 22791820, PMID 10893425, PMID 19915674, PMID 1618328, PMID 16554811, PMID 15489334, PMID 9083101, PMID 14702039